EC 1.1.1.30: 3-hydroxybutyrate dehydrogenase (BRENDA) (part 3 of 4)
Reaction: (R)-3-hydroxybutanoate + NAD+ = acetoacetate + NADH + H+

Protein in Homo sapiens: studied in [Loeb-Hennard 2000, Green 1996, Marks 1992, Guo 2006]
Natural substrates and products in Homo sapiens: (R)-3-hydroxybutanoate + NAD+ <=> acetoacetate + NADH [Loeb-Hennard 2000, Green 1996, Marks 1992]
Substrates and products in Homo sapiens: (R)-3-hydroxybutanoate + NAD+ -> acetoacetate + NADH + H+ [Guo 2006]
Cofactors in Homo sapiens: NAD+ [Loeb-Hennard 2000, Green 1996, Marks 1992, Guo 2006]
Activators (+) in Homo sapiens: phosphatidylcholine [Loeb-Hennard 2000, Green 1996, Marks 1992]
KM in Homo sapiens: 0.53 mM for NAD+ (enzyme expressed in SF9 cells) [Green 1996]; 0.71 mM for (R)-3-hydroxybutanoate (enzyme expressed in SF9 cells) [Green 1996]; 0.8 mM for NAD+ (enzyme expressed in SF9 cells, C242S mutant) [Green 1996]; 10 mM for (R)-3-hydroxybutanoate (enzyme expressed in SF9 cells, C242S mutant, C242 important for substrate binding) [Green 1996]; 0.0598 mM for NAD+ (25°C, pH 9.0) [Guo 2006]; 9.1 mM for (R)-3-hydroxybutanoate (30°C, pH 9.0) [Guo 2006]; 10.5 mM for (R)-3-hydroxybutanoate (25°C, pH 9.0) [Guo 2006]; 12.6 mM for (R)-3-hydroxybutanoate (25°C, pH 7.5) [Guo 2006]
Specific activity in Homo sapiens: 0.22 µmol/min/mg (apo-3-hydroxybutyrate dehydrogenase, reconstituted with phosphatidylcholine/phosphatidylethanolamine/diphosphatidylglycerol, 5/4/1) [Green 1996]; 0.5 µmol/min/mg (enzyme expressed in SF9 cells, S24T mutatant) [Green 1996]; 0.6 µmol/min/mg (enzyme expressed in SF9 cells, M92V mutatant) [Green 1996]; 0.63 µmol/min/mg (enzyme expressed in SF9 cells, membrane bound) [Green 1996]; 0.8 µmol/min/mg (enzyme expressed in SF9 cells, C242S mutatant) [Green 1996]
Localisation in Homo sapiens: cytoplasm [Loeb-Hennard 2000, Green 1996]; mitochondrion (located on the matrix face of the inner membrane) [Loeb-Hennard 2000, Green 1996]; mitochondrion [Marks 1992]; cytosol [Guo 2006]
Source tissue in Homo sapiens: heart [Loeb-Hennard 2000, Green 1996, Marks 1992]; muscle [Marks 1992]; HeLa cell [Guo 2006]
Variants in Homo sapiens: C242S (PCR derived cDNA clone) [Green 1996]; M92V (PCR derived cDNA clone) [Green 1996]; S24T (PCR derived cDNA clone) [Green 1996]
Subunits in Homo sapiens: tetramer (alpha4, 4 * 38000, preprotein, calculated from deduced amino acid sequence) [Marks 1992]; tetramer (alpha4, 4 * 33117, mature protein, calculated from deduced amino acid sequence) [Marks 1992]
Molecular weight in Homo sapiens: 33117 Da (alpha4, 4 * 33117, mature protein, calculated from deduced amino acid sequence) [Marks 1992]; 38000 Da (alpha4, 4 * 38000, preprotein, calculated from deduced amino acid sequence) [Marks 1992]
Crystal structure in Homo sapiens: sitting drop vapor diffusion method at 20°C, structure determined at a resolution of 1.8 A in complex with NAD(H) [Guo 2006]
Cloning in Homo sapiens: His-tagged 3-hydroxybutyrate dehydrogenase, expressed in Escherichia coli [Loeb-Hennard 2000]; mature form, expressed in Spodoptera frugiperda, SF9 cells [Green 1996]
Names used in Homo sapiens: beta-hydroxybutyrate dehydrogenase [Guo 2006]; DHRS6 [Guo 2006]

Protein in Acidovorax sp.: bdh (Q767A0) [Takanashi 2004]
Natural substrates and products in Acidovorax sp.: (R)-3-hydroxybutyrate + NAD+ <=> acetoacetate + NADH + H+ (strain SA1 can degrade poly((R)-3-hydroxybutyrate), i.e. PHB) [Takanashi 2004]
Substrates and products in Acidovorax sp.: (R)-3-hydroxybutyrate + NAD+ <=> acetoacetate + NADH + H+ [Takanashi 2004]
Cofactors in Acidovorax sp.: NAD+ [Takanashi 2004]; NADH [Takanashi 2004]
Metals and ions in Acidovorax sp.: Ca2+ (stabilizes the enzyme at 10 mM) [Takanashi 2004]; Mg2+ (stabilizes the enzyme at 10 mM) [Takanashi 2004]; Mn2+ (stabilizes the enzyme at 10 mM) [Takanashi 2004]
Activators (+) in Acidovorax sp.: 3-hydroxybutyrate (induces the enzyme when contained in the growth medium) [Takanashi 2004]; dithiothreitol [Takanashi 2004]; glycerol [Takanashi 2004]; Lactate (induces the enzyme when contained in the growth medium) [Takanashi 2004]; succinate (induces the enzyme when contained in the growth medium) [Takanashi 2004]
Inhibitors (-) in Acidovorax sp.: EDTA (inhibition and destabilization of the enzyme at 10 mM) [Takanashi 2004]; glucose (inhibits the enzyme when contained in the growth medium) [Takanashi 2004]; Hg2+ (inhibition at 1 mM, and destabilization at 10 mM) [Takanashi 2004]; Zn2+ (inhibition and destabilization of the enzyme at 10 mM) [Takanashi 2004]
KM in Acidovorax sp.: 0.029 mM for NADH (reduction reaction, pH 5.0, 55°C) [Takanashi 2004]; 0.089 mM for NAD+ (oxidation reaction, pH 8.5, 55°C) [Takanashi 2004]; 0.24 mM for acetoacetate (reduction reaction, pH 5.0, 55°C) [Takanashi 2004]; 0.45 mM for (R)-3-hydroxybutyrate (oxidation reaction, pH 8.5, 55°C) [Takanashi 2004]
Specific activity in Acidovorax sp.: 72 µmol/min/mg (purified native enzyme) [Takanashi 2004]; 300 µmol/min/mg (purified recombinant enzyme) [Takanashi 2004]
Subunits in Acidovorax sp.: tetramer (4 * 27000, SDS-PAGE) [Takanashi 2004]
Molecular weight in Acidovorax sp.: 27000 Da (4 * 27000, SDS-PAGE) [Takanashi 2004]; 110000 Da (gel filtration) [Takanashi 2004]
pH optimum in Acidovorax sp.: 4.5-5 (reduction reaction) [Takanashi 2004]; 8.5 (oxidation reaction) [Takanashi 2004]
Temperature optimum in Acidovorax sp.: 55 °C [Takanashi 2004]
Thermal stability in Acidovorax sp.: 40 °C [Takanashi 2004]
Cloning in Acidovorax sp.: DNA and amino acid sequence determination and analysis, overexpression in Escherichia coli strain BL21(DE3) [Takanashi 2004]
Purification in Acidovorax sp.: native by 3 chromatographic steps, recombinant from Escherichia coli in 2chromatographic steps [Takanashi 2004]
Names used in Acidovorax sp.: BDH [Takanashi 2004]; D(-)-3-hydroxybutyrate dehydrogenase [Takanashi 2004]

Protein in Staphylococcus xylosus: studied in [Szewczyk 1994]
Natural substrates and products in Staphylococcus xylosus: (R)-3-hydroxybutanoate + NAD+ <=> acetoacetate + NADH [Szewczyk 1994]
Substrates and products in Staphylococcus xylosus: (R)-3-hydroxybutanoate + NAD+ <=> acetoacetate + NADH + H+ [Szewczyk 1994]
Cofactors in Staphylococcus xylosus: NAD+ [Szewczyk 1994]
Metals and ions in Staphylococcus xylosus: Ca2+ (10 mM, more than 10fold increase in activity) [Szewczyk 1994]; Cd2+ (10 mM, 2fold increase in activity) [Szewczyk 1994]; Cu2+ (10 mM, 2fold increase in activity) [Szewczyk 1994]; Mg2+ (10 mM, more than 10fold increase) [Szewczyk 1994]; Mn2+ (10 mM, more than 10fold increase in activity) [Szewczyk 1994]; Zn2+ (10 mM, 2fold increase in activity) [Szewczyk 1994]
Activators (+) in Staphylococcus xylosus: phosphatidylcholine [Szewczyk 1994]
KM in Staphylococcus xylosus: 0.000445 mM for NAD+ [Szewczyk 1994]; 0.00102 mM for NADH [Szewczyk 1994]; 0.00547 mM for acetoacetate [Szewczyk 1994]; 0.0391 mM for (R)-3-hydroxybutanoate [Szewczyk 1994]
Specific activity in Staphylococcus xylosus: 0.74 µmol/min/mg [Szewczyk 1994]
Localisation in Staphylococcus xylosus: cytoplasm [Szewczyk 1994]; mitochondrion [Szewczyk 1994]
Subunits in Staphylococcus xylosus: tetramer (alpha4, 4 * 39000, SDS-PAGE) [Szewczyk 1994]
Molecular weight in Staphylococcus xylosus: 39000 Da (alpha4, 4 * 39000, SDS-PAGE) [Szewczyk 1994]; 68000 Da (nondenaturing PAGE) [Szewczyk 1994]; 140000 Da (gel filtration) [Szewczyk 1994]
pH optimum in Staphylococcus xylosus: 6.8 (acetoacetate reduction) [Szewczyk 1994]; 8.6 (oxidation of (R)-3-hydroxybutanoate) [Szewczyk 1994]
pH range in Staphylococcus xylosus: 5.9-8.6 (acetoacetate reduction, 50% activity at pH 5.0, 66% at pH 8.6) [Szewczyk 1994]
Temperature optimum in Staphylococcus xylosus: 35-37 °C [Szewczyk 1994]
Temperature range in Staphylococcus xylosus: 25-49 °C (80% activity at 25°C and at 49°C) [Szewczyk 1994]
Thermal stability in Staphylococcus xylosus: 45 °C (stable at 0°C and 25°C for 90 min, 18% activity after 90 min at 45°C, activity restored after 60 min at 37°C, loss of activity at 60°C) [Szewczyk 1994]
Storage in Staphylococcus xylosus: -20°C, crude extract, partially purified enzyme, several weeks, 0% inactivation [Szewczyk 1994]
Purification in Staphylococcus xylosus: protamine sulfate precipitation, Sephacryl S-400, S200, DEAE-Sepharose [Szewczyk 1994]

Protein in Paracoccus denitrificans: enzyme shows hysteresis, lag phase in progress curve [Kovar 1986, Matyskova I.; Kovar 1985]; studied in [Lu 2014]
Natural substrates and products in Paracoccus denitrificans: (R)-3-hydroxybutanoate + NAD+ <=> acetoacetate + NADH [Kovar 1986, Matyskova I.; Kovar 1985]; (R)-3-hydroxybutanoate + NAD+ -> acetoacetate + NADH + H+ [Lu 2014]
Substrates and products in Paracoccus denitrificans: 3-hydroxyvalerate + NAD+ -> 3-oxovalerate + NADH + H+ [Lu 2014]
Cofactors in Paracoccus denitrificans: NAD+ [Kovar 1986, Matyskova I.; Kovar 1985, Lu 2014]
Activators (+) in Paracoccus denitrificans: phosphatidylcholine [Kovar 1986, Matyskova I.; Kovar 1985]
Inhibitors (-) in Paracoccus denitrificans: (DL)-2-hydroxybutyrate (5 mM, pH 8.5, 25°, 69% inhibition) [Kovar 1986]; (DL)-lactate (5 mM, pH 8.5, 25°C, 65% inhibition) [Kovar 1986]; ADP-ribose (competitive inhibition vs. coenzyme, noncompetitive vs. substrate) [Kovar 1986]; Butyrate (5 mM, pH 8.5, 25°C, 22% inhibition) [Kovar 1986]; D-lactate (5 mM, pH 8.5, 25°, 85% inhibition, uncompetitive vs. coenzyme, competitive vs. substrate) [Kovar 1986]; L-3-hydroxybutyrate (5 mM, pH 8.5, 25°C, 23% inhibition; 5 mM, pH 8.5, 25°C, 32% inhibition) [Kovar 1986]; propionate (5 mM, pH 8.5, 25°C, 9% inhibition) [Kovar 1986]
Specific activity in Paracoccus denitrificans: 97 µmol/min/mg [Matyskova I.; Kovar 1985]
Subunits in Paracoccus denitrificans: tetramer (alpha4, 4 * 32000, SDS-PAGE) [Matyskova I.; Kovar 1985]; homotetramer (4 * 29000, SDS-PAGE) [Lu 2014]; homotetramer (4 * 27200, calculated from amino acid sequence) [Lu 2014]
Molecular weight in Paracoccus denitrificans: 32000 Da (alpha4, 4 * 32000, SDS-PAGE) [Matyskova I.; Kovar 1985]; 132000 Da (gel filtration) [Matyskova I.; Kovar 1985]; 27200 Da [Lu 2014]; 29000 Da (4 * 29000, SDS-PAGE) [Lu 2014]; 120000 Da (gel filtration) [Lu 2014]
pH optimum in Paracoccus denitrificans: 7 (reduction of acetoacetate) [Kovar 1986]; 8.5 (oxidation of beta-hydroxybutyrate) [Kovar 1986]
Storage in Paracoccus denitrificans: -20°C, several months, 0%, 4°C, lyophilized, 2 month, 0% inactivation, 4°C, 0.1 M sodium phosphate buffer pH 7-8, 5 days, 50% inactivation, stability increases in the presence of 1-10 mM EDTA [Matyskova I.; Kovar 1985]
Cloning in Paracoccus denitrificans: expressed in Escherichia coli BL21(DE3) cells [Lu 2014]
Purification in Paracoccus denitrificans: DEAE-cellulose, Matrex gel blue A, Sephadex G-200, chromatofocusing [Matyskova I.; Kovar 1985]; Ni-NTA column chromatography, and TSK gel G3000SW gel filtration [Lu 2014]
Names used in Paracoccus denitrificans: HBD [Lu 2014]

Protein in Paucimonas lemoignei: studied in [Kluger 1981, Kluger 1978, Koyappayil 2020]
Natural substrates and products in Paucimonas lemoignei: (R)-3-hydroxybutanoate + NAD+ <=> acetoacetate + NADH [Kluger 1981, Kluger 1978]
Substrates and products in Paucimonas lemoignei: 2-hydroxypropansulfonate + NAD+ <=> acetonylsulfonate + NADH [Kluger 1978]; 2-methyl-3-hydroxybutyrate + NAD+ <=> 2-methylacetoacetate + NADH [Kluger 1978]
Cofactors in Paucimonas lemoignei: NAD+ [Kluger 1981, Kluger 1978]
Activators (+) in Paucimonas lemoignei: phosphatidylcholine [Kluger 1981, Kluger 1978]
Inhibitors (-) in Paucimonas lemoignei: acetoacetate (substrate inhibition, above 5 mM, noncompetitive vs. NADH) [Kluger 1981]; ADP (2.85 mM, 0.025 mM NADH, 63% inhibition, competitive inhibitor vs. NADH and NAD+, pH 7-7.5, noncompetitive vs. acetoacetate) [Kluger 1981]; AMP (2.85 mM, 0.025 mM NADH, 55% inhibition, competitive inhibitor vs. NADH and NAD+, pH 7-7.5) [Kluger 1981]; ATP (2.85 mM, 0.025 mM NADH, 79% inhibition, competitive inhibitor vs. NADH and NAD+, pH 7-7.5, noncompetitive vs. acetoacetate) [Kluger 1981]; dimethyloxyphosphinylacetate (competitive inhibitor vs. acetoacetate) [Kluger 1981]; Methyl-2-methoxyphosphinylacetate (competitive inhibitor vs. acetoacetate) [Kluger 1981]; NAD+ (substrate inhibition, high concentrations, noncompetitive vs. beta-hydroxybutyrate) [Kluger 1981]; NADH (substrate inhibition, above 0.1 mM, competitive vs. acetoacetate) [Kluger 1981]; acetylphosphonate (16.7 mM, pH 7, 28% inhibition) [Kluger 1978]; dimethyl phosphate (16.7 mM, pH 7, 12% inhibition) [Kluger 1978]; methanephosphonic acid (3.3 mM, pH 7, 11% inhibition) [Kluger 1978]; methyl methylphosphonate (3.3 mM, pH 7, 13% inhibition) [Kluger 1978]; methyl phosphate (16.7 mM, pH 7, 21% inhibition) [Kluger 1978]; oxalate (16.7 mM, pH 7, 9% inhibition) [Kluger 1978]; pyruvate (16.7 mM, pH 7.0, 22% inhibition) [Kluger 1978]; sodium acetonylphosphonate (3.3 mM, pH 7, 21% inhibition) [Kluger 1978]; sodium monomethyl acetylphosphonate (16.7 mM, pH 7, 60% inhibition) [Kluger 1978]; sodium monomethylacetonylphosphate (16.7 mM, pH 7, 30% inhibition) [Kluger 1978]
Source tissue in Paucimonas lemoignei: commercial preparation [Koyappayil 2020]
pH optimum in Paucimonas lemoignei: 6-6.5 (reduction of acetoacetate) [Kluger 1978]
Application in Paucimonas lemoignei: analysis (construction of a biosensor for amperometric sensing of beta-hydroxybutyrate using MXene nanosheets of type Ti3C2Tx modified with beta-hydroxybutyrate dehydrogenase. The MXene-based biosensor operates best at a potential of -0.35 V (vs. Ag/AgCl), displays a wide linear range (0.36 to 17.9 mM), a sensitivity of 0.480 microA per mM and cm, and a low detection limit (45 microM). The biosensor can be applied to the determination of beta-hydroxybutyrate in (spiked) serum samples) [Koyappayil 2020]

Protein in Camelus dromedarius: studied in [Nasser 2002]
Substrates and products in Camelus dromedarius: (R)-3-hydroxybutyrate + NAD+ <=> acetoacetate + NADH + H+ [Nasser 2002]
Cofactors in Camelus dromedarius: NAD+ [Nasser 2002]; NADH [Nasser 2002]
Activators (+) in Camelus dromedarius: Phospholipids (absolutely dependent on) [Nasser 2002]
KM in Camelus dromedarius: dissociation constants [Nasser 2002]; 0.21 mM for NAD+ (pH 8.1, 37°C) [Nasser 2002]; 0.27 mM for NADH (pH 7.0, 37°C) [Nasser 2002]; 0.29 mM for acetoacetate (pH 7.0, 37°C) [Nasser 2002]; 1.07 mM for (R)-3-hydroxybutyrate (pH 8.1, 37°C) [Nasser 2002]
Specific activity in Camelus dromedarius: 0.09 µmol/min/mg (purified enzyme) [Nasser 2002]
Localisation in Camelus dromedarius: membrane [Nasser 2002]; mitochondrion [Nasser 2002]
Source tissue in Camelus dromedarius: liver [Nasser 2002]
Subunits in Camelus dromedarius: x * 67000, SDS-PAGE [Nasser 2002]
Molecular weight in Camelus dromedarius: 67000 Da (x * 67000, SDS-PAGE) [Nasser 2002]
pH optimum in Camelus dromedarius: 7 (approximately, reduction reaction) [Nasser 2002]; 8 (approximately, oxidation reaction) [Nasser 2002]
Temperature optimum in Camelus dromedarius: 37 °C [Nasser 2002]
Temperature range in Camelus dromedarius: 20-60 °C (30% of maximal activity at 20°C, 63% of maximal activity at 60°C) [Nasser 2002]
Thermal stability in Camelus dromedarius: 37 °C (stable at, 30% remaining activity after 40 min at 37°C, oxidation reaction) [Nasser 2002]; 45 °C (25% remaining activity after 20 min, oxidation reaction) [Nasser 2002]; 60 °C (28% remaining activity) [Nasser 2002]
Purification in Camelus dromedarius: about 1000fold, to homogeneity from liver mitochondrial membranes by solubilization with Triton X-100, DEAE-ion-exchange chromatography and phenyl-resin chromatography [Nasser 2002]
Names used in Camelus dromedarius: BDH [Nasser 2002]; D-beta-hydroxybutyrate dehydrogenase [Nasser 2002]

Protein in Mycolicibacterium phlei: studied in [Dhariwal 1978]
Natural substrates and products in Mycolicibacterium phlei: (R)-3-hydroxybutanoate + NAD+ <=> acetoacetate + NADH [Dhariwal 1978]
Substrates and products in Mycolicibacterium phlei: (R)-3-hydroxybutanoate + NAD+ <=> acetoacetate + NADH + H+ [Dhariwal 1978]
Cofactors in Mycolicibacterium phlei: NAD+ [Dhariwal 1978]
Activators (+) in Mycolicibacterium phlei: phosphatidylcholine [Dhariwal 1978]
Inhibitors (-) in Mycolicibacterium phlei: HgCl2 (enzyme extremely sensitive, NADH and Ca2+ protect) [Dhariwal 1978]; p-chloromercuribenzoate (enzyme extremely sensitive, NADH and Ca2+ protect) [Dhariwal 1978]
KM in Mycolicibacterium phlei: 0.66 mM for NAD+ [Dhariwal 1978]; 7.4 mM for (R)-3-hydroxybutanoate [Dhariwal 1978]
Specific activity in Mycolicibacterium phlei: 14 µmol/min/mg [Dhariwal 1978]
pH optimum in Mycolicibacterium phlei: 6.4-7 (reduction of acetoacetate) [Dhariwal 1978]; 8.4 (oxidation of beta-hydroxybutyrate) [Dhariwal 1978]
pH range in Mycolicibacterium phlei: 7.6-9 (oxidation of beta-hydroxybutyrate) [Dhariwal 1978]
Thermal stability in Mycolicibacterium phlei: 37 °C (loss of 70% activity after 15 min, 0.24 mg protein/ml, Ca2+ and Mn2+ stabilize enzyme) [Dhariwal 1978]
Purification in Mycolicibacterium phlei: ammonium sulfate precipitation, DEAE-cellulose [Dhariwal 1978]

Protein in Bacillus cereus: studied in [Thompson 1973]
Natural substrates and products in Bacillus cereus: (R)-3-hydroxybutanoate + NAD+ <=> acetoacetate + NADH [Thompson 1973]
Substrates and products in Bacillus cereus: (R)-3-hydroxybutanoate + NAD+ <=> acetoacetate + NADH + H+ [Thompson 1973]
Cofactors in Bacillus cereus: NAD+ [Thompson 1973]
Metals and ions in Bacillus cereus: Mg2+ (0.1 mM, 2fold increase in activity, crude extracts) [Thompson 1973]
Activators (+) in Bacillus cereus: phosphatidylcholine [Thompson 1973]
KM in Bacillus cereus: 0.95 mM for NAD+ [Thompson 1973]; 2.3 mM for (R)-3-hydroxybutanoate [Thompson 1973]
Specific activity in Bacillus cereus: 21 µmol/min/mg [Thompson 1973]
pH optimum in Bacillus cereus: 8 [Thompson 1973]
pH range in Bacillus cereus: 7-9 [Thompson 1973]
Storage in Bacillus cereus: 4°C, Tris-HCl buffer, 50-100 mM Mg2+, Mn2+, Ba2+, or Ca2+, enzyme loses all activity in the presence of phosphate buffer or EDTA within 2 min [Thompson 1973]
Purification in Bacillus cereus: ammonium sulfate precipitation, DEAE-Sephadex, Sephadex G-200 [Thompson 1973]

Protein in Cavia porcellus: studied in [Tan 1975]
Natural substrates and products in Cavia porcellus: (R)-3-hydroxybutanoate + NAD+ <=> acetoacetate + NADH [Tan 1975]
Cofactors in Cavia porcellus: NAD+ [Tan 1975]
Activators (+) in Cavia porcellus: phosphatidylcholine [Tan 1975]
Inhibitors (-) in Cavia porcellus: bromomalonate [Tan 1975]; chloromalonate [Tan 1975]; dimethylmalonate (7.6 mM, 50% inhibition, oxidation, 8.5 mM, reduction) [Tan 1975]; Hydroxymalonate (1.8 mM, 50% inhibition, oxidation, 6.0 mM, reduction) [Tan 1975]; malonate (3.7 mM, 50% inhibition, oxidation) [Tan 1975]; mesoxalate [Tan 1975]; methylmalonate (1.4 mM, 50% inhibition, oxidation, 0.8 mM reduction) [Tan 1975]
Source tissue in Cavia porcellus: heart [Tan 1975]

Protein in Cereibacter sphaeroides: studied in [Worral 1987, Scawen 1982]
Natural substrates and products in Cereibacter sphaeroides: (R)-3-hydroxybutanoate + NAD+ <=> acetoacetate + NADH [Worral 1987, Scawen 1982]
Cofactors in Cereibacter sphaeroides: NAD+ [Worral 1987, Scawen 1982]
Activators (+) in Cereibacter sphaeroides: phosphatidylcholine [Worral 1987, Scawen 1982]
Specific activity in Cereibacter sphaeroides: 19.2 µmol/min/mg [Scawen 1982]
Subunits in Cereibacter sphaeroides: tetramer (alpha4, 4 * 23000, SDS-PAGE) [Scawen 1982]
Molecular weight in Cereibacter sphaeroides: 23000 Da (alpha4, 4 * 23000, SDS-PAGE) [Scawen 1982]; 89000 Da (gel filtration) [Scawen 1982]
pH optimum in Cereibacter sphaeroides: 9 [Worral 1987]
Thermal stability in Cereibacter sphaeroides: 37 °C (75% activity after 30 min in buffer containing 1 mM Ca2+, 46% with 1 mM MnCl2) [Worral 1987]
Purification in Cereibacter sphaeroides: affinity chromatography on two triazine dyes [Scawen 1982]

Protein in Cupriavidus necator: studied in [Uchino 2007]
Natural substrates and products in Cupriavidus necator: (R)-3-hydroxybutanoate + NADH + H+ <=> acetoacetate + NAD+ (the enzyme is involved in poly(3-hydroxybutyrate) biosynthesis together with acetoacetyl-CoA thiolase and PHB synthase, pathway overview, intracellular concentrations of key metabolites, i.e. CoA, acetyl-CoA, 3HB-CoA, NAD+/NADH, determine whether a cell accumulates or degrades PHB) [Uchino 2007]
Substrates and products in Cupriavidus necator: (R)-3-hydroxybutanoate + NADH + H+ <=> acetoacetate + NAD+ [Uchino 2007]
Cofactors in Cupriavidus necator: no activity with NADP+/NADPH [Uchino 2007]; NAD+ [Uchino 2007]; NADH [Uchino 2007]
Source tissue in Cupriavidus necator: the enzyme is localized in poly(3-hydroxybutyrate) granules, co-localization with acetoacetyl-CoA thiolase and PHB synthase, overview [Uchino 2007]
pH optimum in Cupriavidus necator: 7 (assay at) [Uchino 2007]
Temperature optimum in Cupriavidus necator: 30 °C (assay at) [Uchino 2007]
Cloning in Cupriavidus necator: functional co-expression with acetoacetyl-CoA thiolase and PHB synthase in Escherichia coli, recombinant production of poly(3-hydroxybutanoate) granules, overview [Uchino 2007]
Names used in Cupriavidus necator: acetoacetyl-CoA reductase [Uchino 2007]

Protein in Legionella pneumophila subsp. pneumophila: bdhA (Q5ZT49) (serogroup 6) [Scaturro 2015]
Natural substrates and products in Legionella pneumophila subsp. pneumophila: (R)-3-hydroxybutanoate + NAD+ -> acetoacetate + NADH + H+ [Scaturro 2015]
Cofactors in Legionella pneumophila subsp. pneumophila: NAD+ [Scaturro 2015]
Localisation in Legionella pneumophila subsp. pneumophila: cytoplasm [Scaturro 2015]
Subunits in Legionella pneumophila subsp. pneumophila: x * 32000, SDS-PAGE [Scaturro 2015]; x * 27600, calculated from amino acid sequence [Scaturro 2015]
Molecular weight in Legionella pneumophila subsp. pneumophila: 27600 Da [Scaturro 2015]; 32000 Da (x * 32000, SDS-PAGE) [Scaturro 2015]
pI in Legionella pneumophila subsp. pneumophila: 6 (calculated from amino acid sequence) [Scaturro 2015]; 6 (isoelectric focusing) [Scaturro 2015]
Names used in Legionella pneumophila subsp. pneumophila: BdhA [Scaturro 2015]

Protein in Pseudomonas aeruginosa: studied in [Mountassif 2010]
Cofactors in Pseudomonas aeruginosa: NAD+ [Mountassif 2010]
Subunits in Pseudomonas aeruginosa: three-dimensional structure modelling, overview [Mountassif 2010]; tetramer (4 x 29000, SDS-PAGE) [Mountassif 2010]
Molecular weight in Pseudomonas aeruginosa: 120000 Da (gel filtration) [Mountassif 2010]
Cloning in Pseudomonas aeruginosa: DNA and amino acid sequence determination and analysis [Mountassif 2010]
Purification in Pseudomonas aeruginosa: native enzyme by ammonium sulfate fractionation and affinity chromatography [Mountassif 2010]
Names used in Pseudomonas aeruginosa: BDH [Mountassif 2010]; D-3-hydroxybutyrate dehydrogenase [Mountassif 2010]

Protein in Danio rerio: bdh2 (Q561X9) [Davuluri 2016]
Natural substrates and products in Danio rerio: (R)-3-hydroxybutanoate + NAD+ -> acetoacetate + NADH + H+ [Davuluri 2016]
Cofactors in Danio rerio: NAD+ [Davuluri 2016]
Function in Danio rerio: malfunction (enzyme inactivation in developing zebrafish embryo results in heme deficiency and delays erythrocyte maturation) [Davuluri 2016]
Source tissue in Danio rerio: embryo [Davuluri 2016]; erythrocyte [Davuluri 2016]
Names used in Danio rerio: 3-hydroxybutyrate dehydrogenase 2 [Davuluri 2016]; BDH2 [Davuluri 2016]

Protein in Ralstonia pickettii T1: bdh2 (Q2PEN2), bdh1 (Q2PEN3) [Takanashi 2006]; A8R3J3, bdh2 (Q2PEN2), bdh1 (Q2PEN3) (A8R3J3: T1; bdh2 (Q2PEN2): T1; bdh1 (Q2PEN3): T1) [Takanashi 2009]
Substrates and products in Ralstonia pickettii T1: (R)-3-hydroxybutanoate + NAD+ <=> acetoacetate + NADH + H+ [Takanashi 2006]; D-3-hydroxybutyrate + NAD+ <=> acetoacetate + NADH + H+ (BDH3 is specialized to utilize 3-hydroxybutyrate) [Takanashi 2009]; D-3-hydroxybutyrate + NAD+ <=> acetoacetate + NADH + H+ (BDH2 is needed to regulate the cytoplasmic redox state as well as to utilize 3-hydroxybutyrate) [Takanashi 2009]; D-3-hydroxybutyrate + NAD+ <=> acetoacetate + NADH + H+ (BDH1 is needed to regulate the cytoplasmic redox state as well as to utilize 3-hydroxybutyrate) [Takanashi 2009]; poly-3-hydroxybutyrate + NAD+ <=> acetoacetate + NADH + H+ [Takanashi 2009]

Protein in Mus musculus: Bdh2 (Q8JZV9) [Liu 2014]
Function in Mus musculus: malfunction (inhibiting expression of the 3-hydroxybutyrate dehydrogenase-2 gene results in abnormal accumulation of intracellular iron, increased oxidative stress, and mitochondrial iron deficiency) [Liu 2014]
Source tissue in Mus musculus: FL5.12 cell [Liu 2014]
Names used in Mus musculus: 3-hydroxybutyrate dehydrogenase-2 [Liu 2014]; BDH2 [Liu 2014]

Protein in Psychrobacter arcticus: Psyc_1428 (Q4FRT2) [Machado 2020]
Function in Psychrobacter arcticus: metabolism (steady-state ordered kinetic mechanism for acetoacetate reduction, where hydride transfer is not rate limiting. Hydride transfer becomes more rate limiting with non-native substrate 3-oxovalerate. Hydride and proton transfers occur in the same transition state. Transition states show concerted, albeit not synchronous, proton and hydride transfers to 3-oxovalerate) [Machado 2020]
Crystal structure in Psychrobacter arcticus: structures of enzyme complexed to NAD+:acetoacetate and NAD+:3-oxovalerate [Machado 2020]
Names used in Psychrobacter arcticus: HBDH [Machado 2020]; Psyc_1428 [Machado 2020]

Protein in Acinetobacter baumannii: A0A1E3M3N6 [Machado 2020]
Function in Acinetobacter baumannii: metabolism (steady-state ordered kinetic mechanism for acetoacetate reduction, where hydride transfer is not rate limiting. Hydride transfer becomes more rate limiting with non-native substrate 3-oxovalerate. Hydride and proton transfers occur in the same transition state. Transition states showconcerted, albeit not synchronous, proton and hydride transfers to 3-oxovalerate) [Machado 2020]
Crystal structure in Acinetobacter baumannii: structures of enzyme complexed to NAD+:acetoacetate and NAD+:3-oxovalerate [Machado 2020]
Names used in Acinetobacter baumannii: BdhA [Machado 2020]

Protein in Bacillus cereus T: studied in [Thompson 1973]
Natural substrates and products in Bacillus cereus T: (R)-3-hydroxybutanoate + NAD+ <=> acetoacetate + NADH [Thompson 1973]
Substrates and products in Bacillus cereus T: (R)-3-hydroxybutanoate + NAD+ <=> acetoacetate + NADH + H+ [Thompson 1973]

References:
[Loeb-Hennard 2000] Loeb-Hennard, C.; McIntyre, J.O. (R)-3-Hydroxybutyrate dehydrogenase: selective phosphatidylcholine binding by the C-terminal domain (2000), Biochemistry, 39, 11929-11938.
[Green 1996] Green, D.; Marks, a.R.; Fleischer, S.; McIntyre, J.O. Wild type and mutant human heart (R)-3-hydroxybutyrate dehydrogenase expressed in insect cells (1996), Biochemistry, 35, 8158-8165.
[Szewczyk 1994] Szewczyk, E.; Rozolska, M. Occurence, purification and properties of the staphylococcal beta-hydroxybutyrate dehydrogenase (1994), Acta Microbiol. Pol., 43, 33-45.
[Marks 1992] Marks, A.R.; McIntyre, J.O.; Duncan, T.M.; Erdjument-Bromage, H.; Tempst, P.; Fleischer, S. Molecular cloning and characterization of (R)3-hydroxybutyrate dehydrogenase from human heart (1992), J. Biol. Chem., 267, 15459-15463.
[Worral 1987] Worral, E.B.; Gassain, S.; Cox, D.J.; Sugden, M.C.; Palmer, T.N. 3-Hydroxyisobutyrate dehydrogenase, an impurity in commercial 3-hydroxybutyrate dehydrogenase (1987), Biochem. J., 241, 297-300.
[Kovar 1986] Kovar, J.; Matyskova, I.; Matyska, L. Kinetics of D-3-hydroxybutyrate dehydrogenase from Paracoccus denitrificans (1986), Biochim. Biophys. Acta, 871, 302-309.
[Matyskova I.; Kovar 1985] Matyskova I.; Kovar, J.; Racek, P. Purification and properties of D-3-hydroxybutyrate dehydrogenase from Paracoccus denitrificans (1985), Biochim. Biophys. Acta, 839, 300-307.
[Scawen 1982] Scawen, M.D.; Darbyshire, J.; Harvey, M.J.; Atkinson, T. The rapid purification of 3-hydroxybutyrate dehydrogenase and malate dehydrogenase on triazine dye affinity matrices (1982), Biochem. J., 203, 699-705.
[Kluger 1981] Kluger, R.; Tsui, W.C. Inhibition of bacterial D-3-hydroxybutyrate dehydrogenase by substrates and substrate analogues (1981), Can. J. Biochem., 59, 810-815.
[Kluger 1978] Kluger, R.; Nakaoka, K.; Tsui, W.C. Substrate analogue studies of the specificity and catalytic mechanism of D-3-hydroxybutyrate dehydrogenase (1978), J. Am. Chem. Soc., 100, 7388-7392.
[Dhariwal 1978] Dhariwal, K.R.; Venkitasubramanian, T.A. Purification and properties of beta-hydroxybutyrate dehydrogenase from Mycobacterium phlei ATCC354 (1978), J. Gen. Microbiol., 104, 123-126.
[Tan 1975] Tan, A.W.H.; Smith, C.M.; Aogaichi, T.; Plaut, G.W.E. Inhibition of D(-)-3-hydroxybutyrate dehydrogenase by malonate analoges (1975), Arch. Biochem. Biophys., 166, 164-173.
[Thompson 1973] Thompson, E.D.; Nakata, H.M. Characterization and partial purification of beta-hydroxybutyrate dehydrogenase from sporulating cells of Bacillus cereus T (1973), Can. J. Microbiol., 19, 673-677.
[Nasser 2002] Nasser, B.; El Kebbaj, M.S.; Cottin, P.; Latruffe, N. Purification and characterization of the D-beta-hydroxybutyrate dehydrogenase from dromedary liver mitochondria (2002), Comp. Biochem. Physiol. B, 131, 9-18.
[Takanashi 2004] Takanashi, M.; Shibahara, T.; Shiraki, M.; Saito, T. Biochemical and genetic characterization of a D(-)-3-hydroxybutyrate dehydrogenase from Acidovorax sp. strain SA1 (2004), J. Biosci. Bioeng., 97, 78-81.
[Guo 2006] Guo, K.; Lukacik, P.; Papagrigoriou, E.; Meier, M.; Lee, W.H.; Adamski, J.; Oppermann, U. Characterization of human DHRS6, an orphan short chain dehydrogenase/reductase enzyme: a novel, cytosolic type 2 R-beta-hydroxybutyrate dehydrogenase (2006), J. Biol. Chem., 281, 10291-10297.
[Takanashi 2006] Takanashi, M.; Saito, T. Characterization of two 3-hydroxybutyrate dehydrogenases in poly(3-hydroxybutyrate)-degradable bacterium, Ralstonia pickettii T1 (2006), J. Biosci. Bioeng., 101, 501-507.
[Uchino 2007] Uchino, K.; Saito, T.; Gebauer, B.; Jendrossek, D. Isolated poly(3-hydroxybutyrate) (PHB) granules are complex bacterial organelles catalyzing formation of PHB from acetyl coenzyme A (CoA) and degradation of PHB to acetyl-CoA (2007), J. Bacteriol., 189, 8250-8256.
[Takanashi 2009] Takanashi, M.; Shiraki, M.; Saito, T. Characterization of a novel 3-hydroxybutyrate dehydrogenase from Ralstonia pickettii T1 (2009), Antonie van Leeuwenhoek, 95, 249-262.
[Mountassif 2010] Mountassif, D.; Andreoletti, P.; Cherkaoui-Malki, M.; Latruffe, N.; El Kebbaj, M.S. Structural and catalytic properties of the D-3-hydroxybutyrate dehydrogenase from Pseudomonas aeruginosa (2010), Curr. Microbiol., 61, 7-12.
[Lu 2014] Lu, J.; Takahashi, A.; Ueda, S. 3-Hydroxybutyrate oligomer hydrolase and 3-hydroxybutyrate dehydrogenase participate in intracellular polyhydroxybutyrate and polyhydroxyvalerate degradation in Paracoccus denitrificans (2014), Appl. Environ. Microbiol., 80, 986-993.
[Scaturro 2015] Scaturro, M.; Barello, C.; Giusti, M.D.; Fontana, S.; Pinci, F.; Giuffrida, M.G.; Ricci, M.L. Identification and characterization of genes, encoding the 3-hydroxybutyrate dehydrogenase and a putative lipase, in an avirulent spontaneous Legionella pneumophila serogroup 6 mutant (2015), APMIS, 123, 330-341.
[Liu 2014] Liu, Z.; Velpula, K.K.; Devireddy, L. 3-Hydroxybutyrate dehydrogenase-2 and ferritin-H synergistically regulate intracellular iron (2014), FEBS J., 281, 2410-2421.
[Davuluri 2016] Davuluri, G.; Song, P.; Liu, Z.; Wald, D.; Sakaguchi, T.F.; Green, M.R.; Devireddy, L. Inactivation of 3-hydroxybutyrate dehydrogenase 2 delays zebrafish erythroid maturation by conferring premature mitophagy (2016), Proc. Natl. Acad. Sci. USA, 113, E1460-E1469.
[Machado 2020] Machado, T.F.G.; Purg, M.; McMahon, S.A.; Read, B.J.; Oehler, V.; Aqvist, J.; Gloster, T.M.; da Silva, R.G. Dissecting the mechanism of (R)-3-hydroxybutyrate dehydrogenase by kinetic isotope effects, protein crystallography, and computational chemistry (2020), ACS Catal., 10, 15019-15032 .
[Koyappayil 2020] Koyappayil, A.; Chavan, S.; Mohammadniaei, M.; Go, A.; Hwang, S.; Lee, M. beta-Hydroxybutyrate dehydrogenase decorated MXene nanosheets for the amperometric determination of beta-hydroxybutyrate (2020), Microchim. Acta, 187, 277 .